Text mining of the figure suggests these Homo sapiens genes: NAMPT, PINK1, OPA1

Caption: Topical NAMPT activation restores mitophagic flux to rescue diabetic keratopathy via the NAD⁺/PINK1 Pathway. Hyperglycemia induces NAMPT depletion in mitochondrial of corneal epithelial cells, thereby disrupting mitochondrial homeostasis, suppressing mitophagy, and triggering the accumulation of damaged mitochondria. This cascade leads to cytochrome C release and subsequent apoptosis. P7C3 eye drops restore NAMPT activity, inhibit ROS accumulation, promote PINK1 expression and its mitochondrial translocation, and stimulate corneal epithelial and nerve regeneration, thereby alleviating diabetic keratopathy. This figure was created with Adobe Photoshop and BioRender.com
Paper: Topical NAMPT activation restores mitophagic flux to rescue diabetic keratopathy via the NAD⁺/PINK1 pathway. Qian Guo, et al. Cell Commun Signal. 2026;24(NA). PMC13085529, F9
Pathway figure: Topical NAMPT activation restores mitophagic flux to rescue diabetic keratopathy via the NAD⁺/PINK1 Pathway
